Organism: Mus musculus
Source: CORUM 5.0

Subunits:
1. Smc4
2. Ss18l1

Complex: Cohesin complex, incomplete (Smc4, Ss18I1)